Caption: Scheme of proposed SPs biosynthetic pathway in Caulerpa. Legend: HK = hexokinase; GPI = glucose-6-phosphate isomerase; PMM = phosphoglumutase; MPI = mannose-phosphate isomerase; MPGT = mannose-1-phosphate guanylyltransferase; PGM = phosphoglucomutase; UGP = UTP-glucose-1-phosphate urydyltransferase; UGI = UDP glucose isomerase; RHM = UDP-4-keto-L-rhamnose-reductase; NSR = dTDP-4-dehydrorhamnose reductase; SULT = sulfotransferase. * = g7932.t1 was annotated as bifunctional PMM/PGM.
Paper: Bioinformatic Characterization of Sulfotransferase Provides New Insights for the Exploitation of Sulfated Polysaccharides in Caulerpa. Simone Landi, et al. Int J Mol Sci. 2020 Sep;21(18):6681. PMC7554865, F6
Pathway figure: Scheme of proposed SPs biosynthetic pathway in Caulerpa
